MNXR135001: D-Valine transport in via proton symport

Reaction: PMF (MNXM01) [side 1] + D-valine (MNXM8512) [side 1] = PMF (MNXM01) [side 2] + D-valine (MNXM8512) [side 2]
Mass and charge balanced. Transport between compartments.
Compounds:
- PMF (MNXM01; mnx:PMF), H, charge 1, SMILES [H+]
- D-valine (MNXM8512; chebi:74338), C5H11NO2, charge 0, SMILES CC(C)[C@@H]([NH3+])C(=O)[O-]

The same reaction in each source database:
- ModelSEED rxn05715 (D-Valine transport in via proton symport): H+ [outside] + D-Valine [outside] = H+ [inside] + D-Valine [inside]
